Organism: Mus musculus
Source: miRTarBase
Content: experimentally tested microRNA to target interactions; genes are those of the organism named

Repressed targets with strong evidence (1):
- Nsf (N-ethylmaleimide sensitive fusion protein): Immunoblot, Immunoprecipitaion, Luciferase reporter assay, qRT-PCR; PMID 24753547

microRNA: hsa-miR-33a-5p
